# Autographiviridae peptidoglycan hydrolase
KEGG ortholog K21508
Symbol: gp16
EC: 4.2.2.-

[Pathways]
  Virion - Bacteriophages T4 and T7 (map03259)

[Functional classification]
  KEGG Orthology (KO) > Brite Hierarchies > Viral protein families > Viral proteins
  Viral proteins > dsDNA viruses (phages) > Escherichia phage

[References]
  Struthers-Schlinke JS et al. The internal head protein Gp16 controls DNA ejection from the bacteriophage T7 virion. J Mol Biol 301:35-45 (2000) doi:10.1006/jmbi.2000.3940
